CGP 20712A
Didelphis virginiana, Comparative Toxicogenomics Database, MeSH C049763

Interactions in context:
- CGP 20712A binds to and results in decreased activity of ADRB1 protein (PMID 12606629)
